tqsA
Escherichia coli K-12 MG1655, RegulonDB 14.5

Location: 1673913-1674947, forward strand
Promoter sequences: the transcription start is the capital letter

Genes in order:
1. tqsA (b1601): autoinducer 2 exporter

Transcription units:
- tqsA, from promoter tqsAp, start -23 from tqsA, sequence tacctgagcggtttgattttcgttatgatgacggagcgaaaaagacattattattagcaaAggaagaaaaaacggggacaa. Weak evidence.
